Ortholog: TBC1 domain family member 24
KEGG ortholog K21841
Symbol: TBC1D24

Diseases
  Deafness, autosomal dominant (H00604)
  Deafness, autosomal recessive (H00605)
  Early infantile epileptic encephalopathy (H00606)
  Malignant migrating partial seizures in infancy (H01815)
  Familial infantile myoclonic epilepsy (H02212)
  DOORS syndrome (H02218)
  Rolandic epilepsy with paroxysmal exercise-induced dystonia and writer's cramp (H02939)

Functional classification
  KEGG Orthology (KO) > Brite Hierarchies > Protein families: genetic information processing > Membrane trafficking
  KEGG Orthology (KO) > Brite Hierarchies > Protein families: signaling and cellular processes > Cilium and associated proteins
  Membrane trafficking > Endocytosis > Arf GTPases and associated proteins > Arf associated proteins
  Cilium and associated proteins > Other cilia and associated proteins > Stereociliary proteins

Genes in model organisms
  Homo sapiens (human): TBC1D24
  Mus musculus (house mouse): Tbc1d24
  Drosophila melanogaster (fruit fly): sky
  Caenorhabditis elegans (nematode): tbc-7
  Rattus norvegicus (rat): Tbc1d24
  Danio rerio (zebrafish): tbc1d24

Cross-references
  GO: 0005096

References
  Falace A et al. TBC1D24, an ARF6-interacting protein, is mutated in familial infantile myoclonic epilepsy. Am J Hum Genet 87:365-70 (2010) doi:10.1016/j.ajhg.2010.07.020
